Thiamine diphosphate biosynthesis in Histophilus somni (strain 2336) (Haemophilus somnus)

Class: Cofactor biosynthesis

Member: tRNA sulfurtransferase, gene thiI (HSM_1380), UniProt B0UUA1, EC 2.8.1.4
  [ThiI sulfur-carrier protein]-S-sulfanyl-L-cysteine + a uridine in tRNA + 2 reduced [2Fe-2S]-[ferredoxin] + ATP + H(+) = [ThiI sulfur-carrier protein]-L-cysteine + a 4-thiouridine in tRNA + 2 oxidized [2Fe-2S]-[ferredoxin] + AMP + diphosphate [RHEA:24176]
  [ThiS sulfur-carrier protein]-C-terminal Gly-Gly-AMP + S-sulfanyl-L-cysteinyl-[cysteine desulfurase] + AH2 = [ThiS sulfur-carrier protein]-C-terminal-Gly-aminoethanethioate + L-cysteinyl-[cysteine desulfurase] + A + AMP + 2 H(+) [RHEA:43340]
  Location: Cytoplasm
  Function: Catalyzes the ATP-dependent transfer of a sulfur to tRNA to produce 4-thiouridine in position 8 of tRNAs, which functions as a near-UV photosensor. Also catalyzes the transfer of sulfur to the sulfur carrier protein ThiS, forming ThiS-thiocarboxylate. This is a step in the synthesis of thiazole, in the thiamine biosynthesis pathway. The sulfur is donated as persulfide by IscS.
  Evidence for the pathway: by sequence model
